Reaction: L-allo-Threonine <-> Glycine + Acetaldehyde (SABIO-RK)
Pathways: Glycine, Serine and Threonine metabolism; Metabolic pathways
KEGG Reaction: R06171
MetaNetX Reaction: MNXR104834
Rhea Reaction: 26209
MetaCyc Reaction: LTAA-RXN

Escherichia coli: L-allo-threonine aldolase (EC 4.1.2.49), glyA (P0A825). Source: Role of a conserved active site cation-pi interaction in Escherichia coli serine hydroxymethyltransferase (PMID 19883126).
  L-allo-Threonine => Glycine + Acetaldehyde; rate law Michaelis-Menten; recombinant; pH 7.2, 30 °C; concentration(unknown compound) 3e-06 M, Km(L-allo-Threonine) 0.0015 M, kcat 0.5 s^-1
  L-allo-Threonine => Glycine + Acetaldehyde
  L-allo-Threonine => Acetaldehyde + Glycine
Escherichia coli: L-allo-threonine aldolase (EC 4.1.2.49), glyA (P0A825). Source: Serine hydroxymethyltransferase from Escherichia coli: purification and properties (PMID 3891721).
  L-allo-Threonine => Glycine + Acetaldehyde; rate law Michaelis-Menten; recombinant; pH 7.3, 37 °C; kcat 0.5 s^-1, Km(L-allo-Threonine) 0.0015 M, concentration(L-allo-Threonine) 0.02 M
Geobacillus stearothermophilus: glycine hydroxymethyltransferase (EC 2.1.2.1), glyA (Q7SIB6). Source: Overexpression and characterization of dimeric and tetrameric forms of recombinant serine hydroxymethyltransferase from Bacillus stearothermophilus (PMID 12089472).
  L-allo-Threonine => Acetaldehyde + Glycine; cofactor Pyridoxal phosphate; rate law Michaelis-Menten; recombinant; pH 7.4, 37 °C; kcat 0.9 ± 0.02 s^-1, concentration(Pyridoxal phosphate) 1e-05 M, Km(L-allo-Threonine) 0.0004 ± 9e-06 M
  L-allo-Threonine => Glycine + Acetaldehyde; cofactor Pyridoxal phosphate; rate law Michaelis-Menten; recombinant; pH 7.4, 37 °C; kcat 0.7 ± 0.02 s^-1, Km(L-allo-Threonine) 0.0007 ± 1.3e-05 M, concentration(Pyridoxal phosphate) 1e-05 M
Oryctolagus cuniculus: glycine hydroxymethyltransferase (EC 2.1.2.1), SHMT1 (P07511). Source: Purification and characterization of recombinant rabbit cytosolic serine hydroxymethyltransferase (PMID 9675060).
  L-allo-Threonine => Glycine + Acetaldehyde; tissue liver; rate law Michaelis-Menten; recombinant; pH 7.3, 30 °C; concentration(unknown compound) 0.001 to 0.01 mg/ml, Km(L-allo-Threonine) 0.0015 M, kcat 1.333 s^-1
Ovis aries: glycine hydroxymethyltransferase (EC 2.1.2.1), SHMT1 (P35623). Source: Overexpression and characterization of dimeric and tetrameric forms of recombinant serine hydroxymethyltransferase from Bacillus stearothermophilus (PMID 12089472).
  L-allo-Threonine => Glycine + Acetaldehyde; tissue liver; cofactor Pyridoxal phosphate; rate law Michaelis-Menten; recombinant; pH 7.4, 37 °C; concentration(Pyridoxal phosphate) 1e-05 M, kcat 3.7 ± 0.4 s^-1, Km(L-allo-Threonine) 0.0007 ± 1e-05 M
Plasmodium vivax: glycine hydroxymethyltransferase (EC 2.1.2.1), A5K8L9. Source: Serine hydroxymethyltransferase from Plasmodium vivax is different in substrate specificity from its homologues (PMID 19549189).
  L-allo-Threonine => Acetaldehyde + Glycine; cofactor Pyridoxal phosphate; recombinant; 25 °C; Km(L-allo-Threonine) 0.00032 ± 4e-05 M, kcat 0.044 ± 0.002 s^-1
Rattus norvegicus: glycine hydroxymethyltransferase (EC 2.1.2.1), Shmt2 (Q5U3Z7). Source: Affinity purification and characterization of serine hydroxymethyltransferases from rat liver (PMID 3110140).
  L-allo-Threonine => Acetaldehyde + Glycine; tissue liver; cofactor Pyridoxal phosphate; concentration(L-allo-Threonine) 0.02 M, specific enz. activity 0.0001053 katal g^-1, concentration(Pyridoxal phosphate) 2e-05 M
  L-allo-Threonine => Acetaldehyde + Glycine; tissue liver; cofactor Pyridoxal phosphate; rate law Michaelis-Menten; pH 7.2, 37 °C; Km(L-allo-Threonine) 0.0034 M, kcat 0.06 s^-1, concentration(Pyridoxal phosphate) 2e-05 M
Rattus norvegicus: glycine hydroxymethyltransferase (EC 2.1.2.1), Shmt1 (Q6TXG7). Source: Affinity purification and characterization of serine hydroxymethyltransferases from rat liver (PMID 3110140).
  L-allo-Threonine => Acetaldehyde + Glycine; tissue liver; cofactor Pyridoxal phosphate; concentration(L-allo-Threonine) 0.02 M, specific enz. activity 8.5e-05 katal g^-1, concentration(Pyridoxal phosphate) 2e-05 M
  L-allo-Threonine => Glycine + Acetaldehyde; tissue liver; cofactor Pyridoxal phosphate; rate law Michaelis-Menten; pH 7.2, 37 °C; kcat 0.2033 s^-1, Km(L-allo-Threonine) 0.002 M, concentration(Pyridoxal phosphate) 2e-05 M
  L-allo-Threonine => Glycine + Acetaldehyde; tissue liver; inhibited by Glycine; cofactor Pyridoxal phosphate; rate law Competitive inhibition; pH 7.2, 37 °C; Ki(Glycine) 0.004 M
  L-allo-Threonine => Glycine + Acetaldehyde; tissue liver; inhibited by L-Alanine; cofactor Pyridoxal phosphate; rate law Competitive inhibition; pH 7.2, 37 °C; Ki(L-Alanine) 0.016 M
  L-allo-Threonine => Acetaldehyde + Glycine; tissue liver; inhibited by L-Serine; cofactor Pyridoxal phosphate; rate law Competitive inhibition; pH 7.2, 37 °C; Ki(L-Serine) 0.0075 M
  L-allo-Threonine => Acetaldehyde + Glycine; tissue liver; inhibited by L-Threonine; cofactor Pyridoxal phosphate; rate law Competitive inhibition; pH 7.2, 37 °C; Ki(L-Threonine) 0.0305 M
  L-allo-Threonine => Acetaldehyde + Glycine; tissue liver; inhibited by beta-Alanine; cofactor Pyridoxal phosphate; rate law Competitive inhibition; pH 7.2, 37 °C; Ki(beta-Alanine) 0.0012 M
  L-allo-Threonine => Glycine + Acetaldehyde; tissue liver; inhibited by L-Cysteine; cofactor Pyridoxal phosphate; rate law Competitive inhibition; pH 7.2, 37 °C; Ki(L-Cysteine) 0.0008 M
  L-allo-Threonine => Acetaldehyde + Glycine; tissue liver; inhibited by L-Phenylalanine; cofactor Pyridoxal phosphate; rate law Competitive inhibition; pH 7.2, 37 °C; Ki(L-Phenylalanine) 0.054 M